geranylgeraniol
Mus musculus, Comparative Toxicogenomics Database, MeSH C017338

Interactions in context:
- geranylgeraniol inhibits the reaction [[Alendronate co-treated with Lipopolysaccharides] results in increased expression of IL1B protein] (PMID 20304105)

Effects on cell and tissue processes:
- geranylgeraniol inhibits the reaction [Alendronate results in increased apoptotic process], in Osteoclasts, Cells, Cultured (PMID 14502240)
- geranylgeraniol inhibits the reaction [Lovastatin results in increased cell death], in NIH 3T3 Cells (PMID 9018116)
- geranylgeraniol promotes the reaction [Lovastatin results in decreased MAPK cascade], in NIH 3T3 Cells (PMID 9018116)
- geranylgeraniol inhibits the reaction [[Alendronate co-treated with Lipopolysaccharides] results in increased positive regulation of nitric oxide biosynthetic process], in RAW 264.7 Cells (PMID 20304105)
- geranylgeraniol promotes the reaction [Lovastatin results in decreased protein prenylation], in NIH 3T3 Cells (PMID 9018116)
